A drug group

Name of this drug group: Arginine hydrochloride
KEGG drug group DG00189

## Members
  D01126  Arginine hydrochloride (USP); L-Arginine hydrochloride (JP19)  <JP/US>
  D06483  Arginine hydrochloride

## Comment
  ATC code: B05XB01
